Curated chemical-gene interactions, Comparative Toxicogenomics Database
Organism: Mus musculus

Interactions in context:
- the compound inhibits the reaction [Hydrogen Peroxide results in increased expression of IL6 protein] (PMID 28063877)
- the compound inhibits the reaction [Lipopolysaccharides results in increased expression of IL6 mRNA] (PMID 28063877)
- the compound inhibits the reaction [Lipopolysaccharides results in increased expression of IL6 protein] (PMID 28063877)
- the compound inhibits the reaction [Lipopolysaccharides results in increased expression of PTGS2 mRNA] (PMID 28063877)
- the compound inhibits the reaction [Lipopolysaccharides results in increased expression of TNF protein] (PMID 28063877)

Effects on cell and tissue processes:
- the compound inhibits the reaction [[Oxygen deficiency co-treated with Blood Glucose deficiency] results in increased apoptotic chromosome condensation], in Retinal Ganglion Cells (PMID 28063877)
- the compound inhibits the reaction [[Oxygen deficiency co-treated with Blood Glucose deficiency] results in decreased cellular response to light stimulus], in Retina (PMID 28063877)
- the compound inhibits the reaction [[Oxygen deficiency co-treated with Blood Glucose deficiency] results in increased positive regulation of neuron apoptotic process], in Retinal Ganglion Cells (PMID 28063877)

Compound: 1-(3,4-dihydroxyphenyl)-3-(2-methoxyphenyl)prop-2-en-1-one (MeSH C000603962)
